One subsystem of Yilmaz2016 - Genome scale metabolic model - Caenorhabditis elegans (iCEL1273) (BioModels MODEL1604210000), a genome-scale metabolic model of Caenorhabditis elegans: 12 reactions and 7 genes.

1. Tetrahydrofolyl-[Glu](n):L-glutamate gamma-ligase (ADP-forming) (producing 5thf)
   4 ATP + 4 L-Glutamate + 5,6,7,8-Tetrahydrofolate → pentaglutamyl folate (THF) + 4 ADP + 4 H+ + 4 Phosphate  (mitochondria)
   Genes: F25B5.6

2. Tetrahydrofolyl-[Glu](n):L-glutamate gamma-ligase (ADP-forming) (producing 7thf)
   2 ATP + 2 L-Glutamate + pentaglutamyl folate (THF) → heptaglutamyl folate (THF) + 2 ADP + 2 H+ + 2 Phosphate  (mitochondria)
   Genes: F25B5.6

3. GTP cyclohydrolase I
   GTP + H2O → 2-Amino-4-hydroxy-6-(erythro-1,2,3-trihydroxypropyl)dihydropteridine triphosphate + Formate + H+  (cytosol)
   Genes: cat-4

4. 2-amino-4-hydroxy-6-(erythro-1,2,3-trihydroxypropyl) dihydropteridine triphosphate lyase
   2-Amino-4-hydroxy-6-(erythro-1,2,3-trihydroxypropyl)dihydropteridine triphosphate → 6-Pyruvoyl-5,6,7,8-tetrahydropterin + Inorganic triphosphate  (cytosol)
   Genes: ptps-1

5. sepiapterin reductase
   6-Pyruvoyl-5,6,7,8-tetrahydropterin + 2 H+ + 2 NADPH → 2 NADP+ + Tetrahydrobiopterin  (cytosol)
   Genes: unknown gene

6. 2-Amino-4-hydroxy-6-(erythro-1,2,3-trihydroxypropyl) dihydropteridine triphosphate phosphohydrolase (alkaline optimum)
   2-Amino-4-hydroxy-6-(erythro-1,2,3-trihydroxypropyl)dihydropteridine triphosphate + 3 H2O → Dihydroneopterin + 2 H+ + 3 Phosphate  (cytosol)
   Genes: Y105C5B.3

7. 5,6,7,8-tetrahydrobiopterin:NAD+ oxidoreductase
   6,7-Dihydrobiopterin + H+ + NADH → NAD+ + Tetrahydrobiopterin  (cytosol)
   Genes: qdpr-1

8. 5,6,7,8-tetrahydrobiopterin:NADP+ oxidoreductase
   6,7-Dihydrobiopterin + H+ + NADPH → NADP+ + Tetrahydrobiopterin  (cytosol)
   Genes: qdpr-1

9. cyclic pyranopterin phosphate synthase
   GTP → Cyclic pyranopterin monophosphate + Diphosphate  (cytosol)
   Genes: moc-5 [F49E2.1] or F49H6.5

Boundary reactions, cytosol, leaves the system: heptaglutamyl folate (THF); Dihydroneopterin.

Boundary reactions, mitochondria, leaves the system: heptaglutamyl folate (THF).

Genes: F25B5.6, cat-4, ptps-1, qdpr-1, Y105C5B.3, moc-5, F49H6.5

Subsystem: Folate biosynthesis